Drug: Istiratumab (USAN/INN)
KEGG drug D10943

## Properties
* Type: Bispecific antibody

## Efficacy
* Antineoplastic

## Targets
* IGF1R (CD221)
* ERBB3 (HER3)

## Pathways of the targets
* MAPK signaling pathway (hsa04010)
* ErbB signaling pathway (hsa04012)
* PI3K-Akt signaling pathway (hsa04151)

## Classification
* Target-based classification of drugs > Protein kinases > Receptor tyrosine kinases (RTK) > EGFR family > ERBB3 (HER3)
* Target-based classification of drugs > Protein kinases > Receptor tyrosine kinases (RTK) > INSR family > IGF1R (CD221)

## Comment
* Treatment of advanced solid tumors

## Cross-references
* CAS: 1509928-04-4
* PubChem: 350078324
